Causal activity model. Organism: Homo sapiens.

1. hormone activity, enabled by ADM [PMID 32296767]
   input: CALCRL [PMID 17916776]
   occurs in: extracellular region [PMID 12379507]
   part of: adrenomedullin receptor signaling pathway [PMID 32296767]
   directly positively regulates (+) step 3 (CALCRL adrenomedullin receptor activity) [PMID 32296767]
2. coreceptor activity, enabled by RAMP3 [PMID 17916776]
   input: CALCRL [PMID 17916776]
   occurs in: plasma membrane [PMID 9620797]
   part of: adrenomedullin receptor signaling pathway (transports or maintains localisation of CALCRL) [PMID 17916776]
   directly positively regulates (+) step 3 (CALCRL adrenomedullin receptor activity) [PMID 17916776]
3. adrenomedullin receptor activity, enabled by CALCRL [PMID 32296767, PMID 9620797]
   input: GNAS [PMID 32296767]
   occurs in: plasma membrane [PMID 9620797]
   part of: adenylate cyclase-activating G protein-coupled receptor signaling pathway (part of adrenomedullin receptor signaling pathway) [PMID 32296767]
   directly positively regulates (+) step 4 (GNAS G protein activity) [PMID 37963465]
4. G protein activity, enabled by GNAS [PMID 17110384]
   occurs in: cytoplasmic side of plasma membrane [PMID 12135370]
   part of: adenylate cyclase-activating G protein-coupled receptor signaling pathway [PMID 17110384]
   directly positively regulates (+) step 5 (ADCY6 adenylate cyclase activity) [PMID 17110384]
5. adenylate cyclase activity, enabled by ADCY6 [PMID 17916776, PMID 23842570]
   output: 3',5'-cyclic AMP [PMID 17916776, PMID 23842570]
   part of: adenylate cyclase-activating G protein-coupled receptor signaling pathway [PMID 17110384]

Gene products: ADCY6, ADM, CALCRL, GNAS, RAMP3

Model: Signaling by Adrenomedullin mediated by ADM ligand activating CALCRL-RAMP3 receptor complex (Human)